MNXR136582: beta-glucoside-specific PTS system IIABC component

Reaction: pyruvate [side 1] + salicin-6-phosphate [side 1] = salicylate [side 2] + phosphoenolpyruvate [side 1]
Not balanced or not checked. Transport between compartments.
Compounds:
- pyruvate (MNXM23; chebi:15361), C3H3O3, charge -1, SMILES CC(=O)C(=O)[O-]
- salicin-6-phosphate (MNXM3356; chebi:64794), C13H17O10P, charge -2, SMILES O=P([O-])([O-])OC[C@H]1O[C@@H](OC2=C(CO)C=CC=C2)[C@H](O)[C@@H](O)[C@@H]1O
- salicylate (MNXM730078; chebi:30762), C7H5O3, charge -1, SMILES O=C([O-])C1=C(O)C=CC=C1
- phosphoenolpyruvate (MNXM73; chebi:58702), C3H2O6P, charge -3, SMILES C=C(OP(=O)([O-])[O-])C(=O)[O-]

The same reaction in each source database:
- ModelSEED rxn11269 (beta-glucoside-specific PTS system IIABC component; rll_343): Phosphoenolpyruvate [inside] + SALC [outside] = Pyruvate [inside] + Salicin-6P [inside]
